Activin
Signalling relations curated in SPIKE. Organism: Homo sapiens.
Activin enhances FSH biosynthesis and secretion, and participates in the regulation of the menstrual cycle. Many other functions have been found to be exerted by activin, including roles in cell proliferation, differentiation, apoptosis, metabolism, homeostasis, immune response, wound repair, and endocrine. 

- Complex with members: INHBA, INHBB